diaminopropionate ammonia-lyase
Rhea reaction RHEA:52432

Enzyme classification: EC 4.3.1.15, diaminopropionate ammonia-lyase
Equation: (R)-2,3-diaminopropanoate + H2O + H(+) = pyruvate + 2 NH4(+)
Left side:
- (R)-2,3-diaminopropanoate [3-amino-D-alanine zwitterion]: CHEBI:136599; formula C3H8N2O2, charge 0; SMILES N[C@H](C[NH3+])C(=O)[O-]
- H2O [water]: CHEBI:15377; formula H2O, charge 0; SMILES O
- H(+) [hydron]: CHEBI:15378; formula H, charge 1; SMILES [H+]
Right side:
- pyruvate: CHEBI:15361; formula C3H3O3, charge -1; SMILES CC(=O)C(=O)[O-]
- 2 x NH4(+) [ammonium]: CHEBI:28938; formula H4N, charge 1; SMILES [NH4+]
Reaction SMILES (left to right): N[C@H](C[NH3+])C(=O)[O-].[H]O[H].[H+]>>CC(=O)C(=O)[O-].[H][N+]([H])([H])[H].[H][N+]([H])([H])[H]
Status: approved, chemically balanced.
Gene Ontology function: GO:0008838 diaminopropionate ammonia-lyase activity

Enzymes curated in Swiss-Prot (4 proteins, 4 organisms):
- Escherichia coli (strain K12): ygeX, Diaminopropionate ammonia-lyase (P66899; experimental; PMID:12596860)
- Salmonella typhimurium (strain LT2 / SGSC1412 / ATCC 700720): dpaL, Diaminopropionate ammonia-lyase (P40817; experimental; PMID:3275662)
- Escherichia coli O157:H7: ygeX, Diaminopropionate ammonia-lyase (P66901; by similarity)
- Escherichia coli O6:H1 (strain CFT073 / ATCC 700928 / UPEC): ygeX, Diaminopropionate ammonia-lyase (P66900; by similarity)

Literature: PMID:22505717, PMID:3275662
